Schematic of proposed model of CCN1 and TGFB1 interactions in profibrotic signaling
The matricellular protein CCN1 enhances TGF-β1/SMAD3-dependent profibrotic signaling in fibroblasts and contributes to fibrogenic responses to lung injury. Ashish R. Kurundkar, et al. FASEB J. 2016 Jun;30(6):2135-2150. PMC4871800, F12

Schematic of proposed model of CCN1 and TGF-β1 interactions in profibrotic signaling. Our studies indicate that endogenous CCN1 is required for constitutive and TGF-β1-induced SMAD3 activation and profibrogenic gene expression. TGF-β1 induces CCN1 expression via a SMAD3-dependent pathway, supporting a positive feedback loop. Abrogation of CCN1 during the active fibrogenic phase of lung injury repair protects from fibrosis in an in vivo model of lung fibrosis. The precise mechanism by which CCN1 cooperates with TGF-β receptors and/or integrins to activate SMAD3 requires further investigation.

Text mining of the figure suggests these Homo sapiens genes: TGFBR2, TGFBR1, SMAD3
